GPAT6, bifunctional sn-glycerol-3-phosphate 2-O-acyltransferase/phosphatase (Arabidopsis thaliana)

Lipid-related gene in the LIPID MAPS Proteome Database (LMP010412). Gene ID 818389. UniProt O80437.

Synonyms: ATGPAT6; F16M14.4; F16M14_4; glycerol-3-phosphate acyltransferase 6; GLYCEROL-3-PHOSPHATE ACYLTRANSFERASE 6; GPAT6
Alternate names: bifunctional sn-glycerol-3-phosphate 2-O-acyltransferase/phosphatase
EC Number: 2.3.1.198
Summary: Encodes a protein with glycerol-3-phosphate acyltransferase activity.
Biophysicochemical Properties: Kinetic parameters: Vmax=278.56 pmol/min/mg enzyme {ECO:0000269 PubMed:12897259};
Catalytic Activity: An acyl-CoA + sn-glycerol 3-phosphate = CoA + a 2-acyl-sn-glycerol 3-phosphate. {ECO:0000269 PubMed:12897259, ECO:0000269 PubMed:20551224}.
Function: Esterifies acyl-group from acyl-ACP to the sn-2 position of glycerol-3-phosphate, a step in cutin biosynthesis. {ECO:0000269 PubMed:20551224}.
Similarity: Belongs to the GPAT/DAPAT family. {ECO:0000305}.
Subcellular Location: Membrane {ECO:0000305}; Multi-pass membrane protein {ECO:0000305}.
Tissue Specificity: Specifically expressed in flower buds. {ECO:0000269 PubMed:12897259}.
KEGG pathways: Glycerolipid metabolism; Glycerophospholipid metabolism; Metabolic pathways
GO function: glycerol-3-phosphate 2-O-acyltransferase activity (IDA); phosphatase activity (IDA)
GO process: cutin biosynthetic process (IMP); dephosphorylation (IDA); flower development (IMP); phospholipid biosynthetic process (IEA)
GO component: integral component of membrane (IEA)
Domains: HAD-like domain; Phospholipid/glycerol acyltransferase